Organism: Mesorhizobium sp. BNC1
Source: RegPrecise 3
Regulator type: RNA regulatory element
Size: 1 genes in 1 operons
Method: comparative genomics reconstruction; positions are relative to the first gene's start codon

Regulated operons:
- trpEG. Element: AAAGCTTTGGTGGTG... at -138 (score 16.1). Genes: trpEG (Meso_2199): Anthranilate synthase, aminase component (EC 4.1.3.27) / Anthranilate synthase, amidotransferase component (EC 4.1.3.27) @ Para-aminobenzoate synthase, amidotransferase component (EC 2.6.1.85) # TrpAa/TrpAb@PabAb.

Regulon: Trp_leader regulon
Biological process: Tryptophan biosynthesis
Regulator family: RF00513
Regulog: Trp_leader - Rhizobiales
